POLR1E
Organism: Homo sapiens
Identifier: Q9GZS1
Protein name: DNA-directed RNA polymerase I subunit RPA49

Regulation collected from pathway and interaction resources:
- MYC (Myc proto-oncogene protein) activates POLR1E [SPIKE; PMID 17093053]
- Binding partners, no direction known: NFKBIB [CancerCellMap, HINT, HPRD, NetPath, SPIKE; PMID 14743216, 33961781, 17145710]; POLR1A [HINT, HPRD, Lit-BM-17; PMID 15226435, 34887565, 35271311, 19214185, 26496610]; POLR1B [HINT, HPRD, SPIKE; PMID 34671025, 34887565, 35271311, 36271492, 15226435, 9254723, 17145710]; POLR1C [BioGRID, HINT, HPRD, IntAct, Lit-BM-17, SPIKE; PMID 9254723, 15226435, 17353931, 33961781, 35271311]; POLR1G [HINT, HPRD, Lit-BM-17; PMID 15226435, 34671025, 34887565, 35271311, 36271492]; POLR2E [HINT, IntAct, SPIKE; PMID 17353931, 33961781, 35271311, 17145710]

Intercellular roles and location: intracellular, transmembrane, transmembrane predicted
NetPath pathways: Tumor necrosis factor (TNF) alpha